EC 3.4.24.24: gelatinase A (BRENDA) (part 6 of 7)
Reaction: Cleavage of gelatin type I and collagen types IV, V, VII, X. Cleaves the collagen-like sequence Pro-Gln-Gly-/-Ile-Ala-Gly-Gln

Variants:
- calreticulin-deficient null mice embryos show increased MMP-2 expression and activity, but unaltered TIMP-2 inhibitor levels, the embryos show defects in the heart and body wall, phenotype, overview; Mus musculus [Wu 2007]
- construction of MMP-2 truncation mutants overview, an MMP-2 mutant, with deleted hemopexin-like domain and three fibronectin-like type II domains, and native MMP-2 show similar affinities for APP-IP, chimeric proteases, consisting of various parts of the MMP-2 catalytic domain and those of MMP-7 or MMP-9, show that Ala88 and Gly94 in the non-prime side and Tyr145 and Thr146 in the prime side of the substrate-binding cleft of MMP-2 contribute separately to the selective inhibition bei APP-PI, mutational interaction analysis, overview; Homo sapiens [Higashi 2008]
- generation of transgenic C57BL/6 mice overexpressing human MMP2, phenotype, overview; Homo sapiens [Nishihama 2018]
- recombinant collagen binding domain of enzyme, competitive inhibition of gelatin binding to intact enzyme by 73%, inhibition of enzyme-dependent cleavage of an 11 amino acid short protein fragment by less than 10%; Homo sapiens [Xu 2004]
- recombinant enzyme lacking collagen-binding domain, does not block binding to gelatin of either enzyme mutant E404A or matrix metalloproteinase MMP-9 mutant E402A; Homo sapiens [Xu 2005]
- A404E (inactive); Homo sapiens [Tao 2009]
- C102S (site-directed mutagenesis); Homo sapiens [Koo 2012]
- C233S (site-directed mutagenesis); Homo sapiens [Koo 2012]
- C247S (site-directed mutagenesis); Homo sapiens [Koo 2012]
- C259S (site-directed mutagenesis); Homo sapiens [Koo 2012]
- C274S (site-directed mutagenesis); Homo sapiens [Koo 2012]
- C291S (site-directed mutagenesis); Homo sapiens [Koo 2012]
- C305S (site-directed mutagenesis); Homo sapiens [Koo 2012]
- C317S (site-directed mutagenesis); Homo sapiens [Koo 2012]
- C332S (site-directed mutagenesis); Homo sapiens [Koo 2012]
- C349S (site-directed mutagenesis); Homo sapiens [Koo 2012]
- C363S (site-directed mutagenesis); Homo sapiens [Koo 2012]
- C375S (site-directed mutagenesis); Homo sapiens [Koo 2012]
- C395S (site-directed mutagenesis); Homo sapiens [Koo 2012]
- C60S (site-directed mutagenesis); Homo sapiens [Koo 2012]
- C65S (site-directed mutagenesis); Homo sapiens [Koo 2012]
- D49A (site-directed mutagenesis); Homo sapiens [Tordai 1999]
- down (peptide isoleucine-tryptophan (Ile-Trp) inhibits expression and activity of matrix metalloproteinase-2 in rat aorta); Rattus norvegicus [Kopaliani 2016]
- E404A (no enzymic activity, competition with isolated collagen-binding domain and with matrix metalloproteinase MMP-9 binding to native and denatured type I collagen); Homo sapiens [Xu 2005]
- E404A (proteolytically inactive pro-MMP-2 mutant); Homo sapiens [Koo 2012]
- E412D (site-directed mutagenesis); Homo sapiens [Chen 2003]
- K50G (site-directed mutagenesis); Homo sapiens [Tordai 1999]
- K50R (site-directed mutagenesis); Homo sapiens [Tordai 1999]
- R19L (site-directed mutagenesis); Homo sapiens [Tordai 1999]
- R19L/R38L (site-directed mutagenesis); Homo sapiens [Tordai 1999]
- R38L (site-directed mutagenesis); Homo sapiens [Tordai 1999]
- S160A (site-directed mutagenesis); Homo sapiens [Koo 2012]
- S365A (site-directed mutagenesis); Homo sapiens [Koo 2012]
- S575A (site-directed mutagenesis); Homo sapiens [Koo 2012]
- S644A (site-directed mutagenesis); Homo sapiens [Koo 2012]
- S647A (site-directed mutagenesis); Homo sapiens [Koo 2012]
- T250A (site-directed mutagenesis); Homo sapiens [Koo 2012]
- T354A (site-directed mutagenesis); Homo sapiens [Koo 2012]
- T377A/T378A (site-directed mutagenesis); Homo sapiens [Koo 2012]
- T455A (site-directed mutagenesis); Homo sapiens [Koo 2012]
- T73A (site-directed mutagenesis); Homo sapiens [Koo 2012]
- T96A (site-directed mutagenesis); Homo sapiens [Koo 2012]
- Y25A (site-directed mutagenesis); Homo sapiens [Tordai 1999]
- Y37A (site-directed mutagenesis); Homo sapiens [Tordai 1999]
- Y46A (site-directed mutagenesis); Homo sapiens [Tordai 1999]
- Y52A (site-directed mutagenesis); Homo sapiens [Tordai 1999]

Subunits:
- MMP-2 has two isoforms: the 72 kDa latent form and an active form of 62 kDa, which is generated from the 10 kDa pro-domain cut-off. MMP-2 isoforms identification and determination of activities, overview; Homo sapiens [Baez 2019]
- enzyme MMP-2 forms heterodimers with various proteins, including TIMP-2, TIMP-3, TIMP-4, and glycosaminoglycans; Homo sapiens [Koo 2012]
- modeling of the interaction of fibrinogen with different truncated forms of MMP-2, i.e. the autoinhibitory procatalytic domain, the catalytic domain, the catalytic domain lacking the fibronectin-like domain, the fibronectin-like domain alone, and the haemopexin-like domain, using crystal structures isolated from the full-length proMMP-2, PDB ID 1CK7, overview; Homo sapiens [Monaco 2007]
- native and denatured collagen binding properties reside in the fibronectin type II modules of enzyme, that is the collagen binding domain. Enzyme utilizes the collagen binding domain in cis for collagen binding and triple helicase activity; Homo sapiens [Tam 2004]
- proMMP-2 consists of a signal peptide, a pro-peptide, a collagenase-like domain 1, a collagen-binding domain, a collagenase-like domain 2, and a hemopexin-like domain; Homo sapiens [Sariahmetoglu 2007]
- the deduced amino acid sequence of MMP-2 contains a signal peptide, a propeptide domain, a catalytic domain with three repeats of fibronectin-type II region and a C-terminal hemopexin-like domain. Three-dimensional and secondary enzyme structure analysis; Apostichopus japonicus [Yan 2018]
- x * 40000, recombinant MMP-2(111-461), SDS-PAGE, x * 70890, sequence calculation; Apostichopus japonicus [Yan 2018]
- x * 57000, human, active form, SDS-PAGE; Homo sapiens [Lee 1995]
- x * 61000, rabbit, active form, SDS-PAGE under nonreducing conditions; Oryctolagus cuniculus [Murphy 1985]
- x * 62000, human, active enzyme, SDS-PAGE under reducing conditions; Homo sapiens [Fridman 1993]
- x * 65000, rabbit, active form, SDS-PAGE under reducing conditions; Oryctolagus cuniculus [Murphy 1985]
- x * 65000, rabbit, latent form, SDS-PAGE under nonreducing conditions; Oryctolagus cuniculus [Murphy 1985]
- x * 66000, SDS-PAGE, x * 66518, calculated, enzyme mutant E404A, x * 59000, SDS-PAGE, x * 47052, calculated, enzyme mutant lacking collagen-binding domain; Homo sapiens [Xu 2005]
- x * 66000, human, active form, SDS-PAGE; Homo sapiens [Collier 1988]
- x * 67000, human, active form, SDS-PAGE under reducing condition; Homo sapiens [Okada 1990]
- x * 68000, active MMP-2, SDS-PAGE, x * 72000, proMMP-2, SDS-PAGE; Homo sapiens [Rutges 2008]
- x * 72000, enzyme proform, SDS-PAGE, x * 66000, mature active enzyme, SDS-PAGE; Gallus gallus [Lesniak-Walentyn 2016]
- x * 72000, human, zymogen, SDS-PAGE; Homo sapiens [Collier 1988]
- x * 72000, human, zymogen, SDS-PAGE under reducing conditions; Homo sapiens [Okada 1990, Fridman 1993]
- x * 72000, latent MMP-2, SDS-PAGE, x * 62000, activ MMP-2, SDS-PAGE; Homo sapiens [Bogusiewicz 2007]
- x * 72000, native proMMP-2, x * 64000, recombinant MMP-2; Homo sapiens [Sariahmetoglu 2007]
- x * 72000, pro-MMP-2, SDS-PAGE, x * 66000, activated MMP-2, SDS-PAGE; Rattus norvegicus [Zhao 2007]
- x * 72000, proMMP-2, SDS-PAGE; Homo sapiens [Mazzoni 2007]
- x * 72000, proenzyme, x * 62000 and x * 45000, active species, SDS-PAGE; Bos taurus [Das 2004]
- x * 72000, rabbit, latent form, SDS-PAGE under reducing conditions; Oryctolagus cuniculus [Murphy 1985]
- x * 72000, zymogen, SDS-PAGE; Homo sapiens [Goncalves 2012]
- homodimer (homodimerization of enzyme MMP-2, through an intermolecular disulfide bond between Cys102 and the neighboring Cys102, requires Ca2+ but is not associated with protein kinase C-mediated phosphorylation. The cleavage is followed by intermolecular autoproteolytic cleavage at the Asn109-Tyr peptide bond, resulting in full enzymatic activation. Homodimerization of the enzyme enhances thrombin-mediated activation of pro-MMP-2); Homo sapiens [Koo 2012]

Molecular weight:
- 20000 Da (GaCD, without fibronectin-like insert, SDS-PAGE); Homo sapiens [Cheng 2003]
- 25920 Da (recombinant C domain, elektrospray mass spectrometry); Homo sapiens [Wallon 1997]
- 26500 Da (recombinant C domain, SDS-PAGE); Homo sapiens [Wallon 1997]
- 38000 Da (GaCDfn, with fibronectin-like insert, SDS-PAGE); Homo sapiens [Cheng 2003]
- 45000 Da (active form lacking the C-terminal domain, SDS-PAGE); Homo sapiens [Olson 1997]
- 45000 Da (x * 72000, proenzyme, x * 62000 and x * 45000, active species, SDS-PAGE); Bos taurus [Das 2004]
- 47052 Da (x * 66000, SDS-PAGE, x * 66518, calculated, enzyme mutant E404A, x * 59000, SDS-PAGE, x * 47052, calculated, enzyme mutant lacking collagen-binding domain); Homo sapiens [Xu 2005]
- 57000 Da (x * 57000, human, active form, SDS-PAGE); Homo sapiens [Lee 1995]
- 59000 Da (x * 66000, SDS-PAGE, x * 66518, calculated, enzyme mutant E404A, x * 59000, SDS-PAGE, x * 47052, calculated, enzyme mutant lacking collagen-binding domain); Homo sapiens [Xu 2005]
- 61000 Da (x * 61000, rabbit, active form, SDS-PAGE under nonreducing conditions); Oryctolagus cuniculus [Murphy 1985]
- 62000 Da (SDS-PAGE); Homo sapiens [Olson 1997]
- 62000 Da (active MMP-2, SDS-PAGE); Homo sapiens [Lee 2002]
- 62000 Da (x * 62000, human, active enzyme, SDS-PAGE under reducing conditions); Homo sapiens [Fridman 1993]
- 62000 Da (x * 72000, latent MMP-2, SDS-PAGE, x * 62000, activ MMP-2, SDS-PAGE); Homo sapiens [Bogusiewicz 2007]
- 62000 Da (x * 72000, proenzyme, x * 62000 and x * 45000, active species, SDS-PAGE); Bos taurus [Das 2004]
- 64000 Da (x * 72000, native proMMP-2, x * 64000, recombinant MMP-2); Homo sapiens [Sariahmetoglu 2007]
- 65000 Da (x * 65000, rabbit, active form, SDS-PAGE under reducing conditions); Oryctolagus cuniculus [Murphy 1985]
- 65000 Da (x * 65000, rabbit, latent form, SDS-PAGE under nonreducing conditions); Oryctolagus cuniculus [Murphy 1985]
- 66000 Da (x * 66000, SDS-PAGE, x * 66518, calculated, enzyme mutant E404A, x * 59000, SDS-PAGE, x * 47052, calculated, enzyme mutant lacking collagen-binding domain); Homo sapiens [Xu 2005]
- 66000 Da (x * 66000, human, active form, SDS-PAGE); Homo sapiens [Collier 1988]
- 66000 Da (x * 72000, pro-MMP-2, SDS-PAGE, x * 66000, activated MMP-2, SDS-PAGE); Rattus norvegicus [Zhao 2007]
- 66518 Da (x * 66000, SDS-PAGE, x * 66518, calculated, enzyme mutant E404A, x * 59000, SDS-PAGE, x * 47052, calculated, enzyme mutant lacking collagen-binding domain); Homo sapiens [Xu 2005]
- 67000 Da (x * 67000, human, active form, SDS-PAGE under reducing condition); Homo sapiens [Okada 1990]
- 68000 Da (proMMP-2, SDS-PAGE); Homo sapiens [Lee 2002]
- 68000 Da (x * 68000, active MMP-2, SDS-PAGE, x * 72000, proMMP-2, SDS-PAGE); Homo sapiens [Rutges 2008]
- 72000 Da; Homo sapiens [Bigg 1997, Wallon 1997]
- 72000 Da (SDS-PAGE); Homo sapiens [Olson 1997, Lisboa 2009, Marquez-Aguirre 2009]
- 72000 Da (pro-MMP-2, SDS-PAGE); Homo sapiens [Sato 2009]
- 72000 Da (x * 68000, active MMP-2, SDS-PAGE, x * 72000, proMMP-2, SDS-PAGE); Homo sapiens [Rutges 2008]
- 72000 Da (x * 72000, human, zymogen, SDS-PAGE); Homo sapiens [Collier 1988]
- 72000 Da (x * 72000, human, zymogen, SDS-PAGE under reducing conditions); Homo sapiens [Okada 1990, Fridman 1993]
- 72000 Da (x * 72000, latent MMP-2, SDS-PAGE, x * 62000, activ MMP-2, SDS-PAGE); Homo sapiens [Bogusiewicz 2007]
- 72000 Da (x * 72000, native proMMP-2, x * 64000, recombinant MMP-2); Homo sapiens [Sariahmetoglu 2007]
- 72000 Da (x * 72000, pro-MMP-2, SDS-PAGE, x * 66000, activated MMP-2, SDS-PAGE); Rattus norvegicus [Zhao 2007]
- 72000 Da (x * 72000, proMMP-2, SDS-PAGE); Homo sapiens [Mazzoni 2007]
- 72000 Da (x * 72000, proenzyme, x * 62000 and x * 45000, active species, SDS-PAGE); Bos taurus [Das 2004]
- 72000 Da (x * 72000, rabbit, latent form, SDS-PAGE under reducing conditions); Oryctolagus cuniculus [Murphy 1985]
- 72000 Da (x * 72000, zymogen, SDS-PAGE); Homo sapiens [Goncalves 2012]

pH optimum:
- 7 (acetyl-Pro-Leu-Gly-thioester-Leu-Leu-Gly ethyl ester, gelatinase A synthetic 19000 MW catalytic domain); Homo sapiens [Ye 1995]
- 7 (assay at, fluorogenic peptide substrate); Homo sapiens [Xu 2007]
- 7.2; Homo sapiens [Monaco 2007]
- 7.4 (assay at); Homo sapiens, Meriones unguiculatus [Akers 2012, Santos 2011, Kawagoe 2013, Abu Bakar 2019, Jana 2016]
- 7.5; Homo sapiens [Cheng 2003]
- 7.5 (assay at); Homo sapiens, Rattus norvegicus [Falcinelli 2007, Zhao 2007, Higashi 2008, Mazzoni 2007, Robinet 2008, Koo 2012, Ren 2019, Nicolai 2017]
- 7.5-7.6 (assay at); Homo sapiens [Sariahmetoglu 2007]
- 7.6 (assay at); Homo sapiens, Gallus gallus [Hwang 2006, Bogusiewicz 2007, Jin 2007]
- 7.6 (assay at, gelatin or collagen IV zymography); Homo sapiens [Xu 2007]
- 8; Bos taurus [Das 2004]
- 8 (assay at); Rattus norvegicus [Mountain 2007]
- 8 (recombinant enzyme); Cyprinus carpio [Wang 2014]
- 8.5 (azocoll); Homo sapiens [Okada 1990]
- 8.5 (recombinant enzyme); Apostichopus japonicus [Yan 2018]

pH range:
- 5-10; Homo sapiens [Cheng 2003]
- 5.5-9 (gelatinase A synthetic 19000 MW catalytic domain); Homo sapiens [Ye 1995]
- 6-9; Bos taurus [Das 2004]
- 6-9 (pH 6.0: about 40% of activity maximum, pH 9.0: about 85% of activity maximum, azocoll); Homo sapiens [Okada 1990]
- 6-9.3 (activity range, pH-dependence of catalytic parameters for MMP-2 on fibrinogen, pH-dependence of the rate-limiting step shows a bell-shaped profile, overview); Homo sapiens [Monaco 2007]
- 7-10 (activity range, recombinant enzyme, no activity below or above); Apostichopus japonicus [Yan 2018]
- 7-9 (activity range); Cyprinus carpio [Wang 2014]

Temperature optimum:
- 20-22 °C (assay at); Homo sapiens [Nicolai 2017]
- 22 °C (assay at); Homo sapiens [Xu 2007]
- 37 assay at; Homo sapiens [Higashi 2013]
- 37 °C (assay at); Homo sapiens, Rattus norvegicus, Gallus gallus, Meriones unguiculatus [Okada 1990, Mountain 2007, Monaco 2007, Falcinelli 2007, Zhao 2007, Hwang 2006, Sariahmetoglu 2007, Bogusiewicz 2007, Strek 2007, Higashi 2008, Jin 2007, Mazzoni 2007, Robinet 2008, Akers 2012, Santos 2011, Kawagoe 2013, Koo 2012, Ren 2019, Abu Bakar 2019, Jana 2016]
- 40 °C (recombinant enzyme); Cyprinus carpio, Apostichopus japonicus [Wang 2014, Yan 2018]

Temperature range:
- 30-45 °C (activity range); Cyprinus carpio [Wang 2014]

pI:
- 5.05 (sequence calculation); Apostichopus japonicus [Yan 2018]
- 5.64 (2D electrophoresis); Homo sapiens [Sariahmetoglu 2007]
- 6.2-6.4 (isoelectric focusing); Bos taurus [Das 2004]

Thermal stability:
- 56.8 °C (denaturation temperature of recombinant MMP-2); Apostichopus japonicus [Yan 2018]
- 60.8 °C (Tm); Homo sapiens [Tordai 1999]

Stability:
- stable in aqueous solution; Bos taurus [Das 2004]
- the plasmatic half-life of human recombinant pro-MMP-2, assessed after the intravenous injection of 500 ng of the proenzyme in MMP-2-deficient mice is 19 min; Homo sapiens [Momi 2009]

Crystal structure:
- 4-bladed beta-propeller protein in which the 4 blades are arranged around a channel-like opening in which Ca2+ and a Na+Cl- ion pair are bound; Homo sapiens [Libson 1995]

Cloning:
- cDNA cloned and expressed in Escherichia coli JM-109; Homo sapiens [Tordai 1999]
- cDNA of the mutated enzyme used to transfect HEK 293 cells; Homo sapiens [Chen 2003]
- cDNA, recombinant C domain expressed in Escherichia coli; Homo sapiens [Wallon 1997]
- cloned and expressed in Escherichia coli; Homo sapiens [Gehrmann 2002]
- cloned and overexpressed in a bacterial system, Escherichia coli BL21(DE3)pLysS; Homo sapiens [Cheng 2003]
- expression of GST-tagged MMP-2 in Escherichia coli strain DH5alpha in inclusion bodies; Homo sapiens [Higashi 2008]
- expression of His- and myc-tagged pro-MMP-2; Homo sapiens [Koo 2010]
- expression of the first, second, and third module, i.e. CBD1, CBD2 and CBD3 polypeptides, and of the fibronectin type-II-like modelues of MMP-2 in Escherichia coli; Homo sapiens [Robinet 2008]
- expression of the His-tagged enzyme without pro-domain and of the isolated MMP-2 CBD domain in Escherichia coli in inclusion bodies; Homo sapiens [Xu 2007]
- full-length progelatinase A; Homo sapiens [Bigg 1997]
- gene LvMMP-2, DNA and amino acid sequence determination and analysis, sequence compariosns and phylogenetic analysis, quantitative real-time RT-PCR enzyme expression analysis; Penaeus vannamei [Lian 2019]
- gene MMP-2 , cloning from skeletal muscle, DNA and amino acid sequence determination and analysis, sequence comparissons, expression of recombinant His-tagged MMP-2 in truncated form in Escherichia coli inclusion bodies; Cyprinus carpio [Wang 2014]
- gene MMP-2, quantitative real time PCR expression analysis in glioblastoma; Homo sapiens [Musumeci 2015]
- gene MMP2, genotyping in Tunesian population. The levels of MMP-2 mRNA expression in patients containing the CC genotype are much higher compared with cells with the CT genotype. The frequency of the MMP-2 CC genotype is significantly higher in colorectal cancer patients when compared with controls; Homo sapiens [Nejima 2017]
- gene MMP2, quantitative RT-PCR enzyme expression analysis; Gallus gallus [Lesniak-Walentyn 2016]
- gene MMP2, sequence comparisons, enzyme expression analysis; Homo sapiens, Rattus norvegicus [Ren 2019]
- MMP-2 expression analysis in embryonic tissues of wild-type and caireticulin-deficient mice, overview; Mus musculus [Wu 2007]
- MMP-2 expression analysis in SK-Hep1 hepatoma cells, overview; Homo sapiens [Hwang 2006]
- MMP-2 gene cloning from the body wall of sea cucumber, DNA and amino acid sequence determination and analysis, sequence comparisons, recombinant expression of His-tagged MMP-2(111-461) comprising the catalytic domain in Escherichia coli strain BL21(DE3) in inclusion bodies; Apostichopus japonicus [Yan 2018]
- pro-gelatinase A in transfected mammalian cell lines; Homo sapiens [Hutton 1998]
- pro-MMP-2 expressed in a recombinant vaccinia virus mammalian cell expression system; Homo sapiens [Kleifeld 2001]
- recombinant enzyme from HeLa S3 cells infected with vaccinia virus encoding the full-length cDNA of pro-MMP-2; Homo sapiens [Rosenblum 2003]
- recombinant expression of soluble and functional full-length enzyme from plasmid pET5a-MMP-2 in the cytoplasm of Escherichia coli strain BL21(DE3)/pLysS, subcloning in Escherichia coli strain DH5alpha, method development and evaluation, overview; Homo sapiens [Goncalves 2012]
- recombinant expression of wild-type and mutant full-length MMP-2 or MMP-2 with C-terminal Myc and His tags in COS-1 cells, secretion of the enzyme to the cell culture medium; Homo sapiens [Koo 2012]
- recombinant proMMP-2 expressed in Sf9 cells; Homo sapiens [Lee 2002]
- second fibronectin type II module, residues 278-336, produced in Escherichia coli; Homo sapiens [Briknarova 1999]
- truncated MMP-2 catalytic domain MMP-2C; Homo sapiens [Feng 2002]

References:
[Okada 1990] Okada, Y.; Morodomi, T.; Enghild, J.J.; Suzuki, K.; Yasui, A.; Nakanishi, I.; Salvesen, G.; Nagase, H. Matrix metalloproteinase 2 from human rheumatoid synovial fibroblasts. Purification and activation of the precursor and enzymic properties (1990), Eur. J. Biochem., 194, 721-730.
[Murphy 1985] Murphy, G.; McAlpine, C.G.; Poll, C.T.; Reynolds, J.J. Purification and characterization of a bone metalloproteinase that degrades gelatin and types IV and V collagen (1985), Biochim. Biophys. Acta, 831, 49-58.
[Collier 1988] Collier, I.E.; Wilhelm, S.M.; Eisen, A.Z.; Marmer, B.L.; Grant, G.A.; Seltzer, J.L.; Kronberger, A.; He, C.; Bauer, E.A.; Goldberg, G.I. H-ras oncogene-transformed human bronchial epithelial cells (TBE-1) secrete a single metalloprotease capable of degrading basement membrane collagen (1988), J. Biol. Chem., 263, 6579-6587.
[Fridman 1993] Fridman, R.; Bird, R.E.; Hoyhta, M.; Oelkuct, M.; Komarek, D.; Liang, C.M.; Berman, M.L.; Liotta, L.A.; Stetler-Stevenson, W.G.; Fuerst, T.R. Expression of human recombinant 72 kDa gelatinase and tissue inhibitor of metalloproteinase-2 (TIMP-2): characterization of complex and free enzyme (1993), Biochem. J., 289, 411-416.
[Ye 1995] Ye, Q.Z.; Johnson, L.L.; Yu, A.E.; Hupe, D. Reconstructed 19 kDa catalytic domain of gelatinase A is an active proteinase (1995), Biochemistry, 34, 4702-4708.
[Libson 1995] Libson, A.M.; Gittis, A.G.; Collier, I.E.; Marmer, B.L.; Goldberg, G.I.; Lattman, E.E. Crystal structure of the haemopexin-like C-terminal domain of gelatinase A [letter] (1995), Nat. Struct. Biol., 2, 938-942.
[Lee 1995] Lee, H.J.; Chung, M.C.; Lee, C.H.; Chun, H.K.; Kho, Y.H. Purification of progelatinase A (matrix metalloproteinase 2) and a tissue inhibitor of metalloproteinase-2 (TIMP-2) from T98G human glioblastoma cells (1995), J. Biochem. Mol. Biol., 28, 33-39.
[Hutton 1998] Hutton, M.; Willenbrock, F.; Brocklehurst, K.; Murphy, G. Kinetic analysis of the mechanism of interaction of full-length TIMP-2 and gelatinase A: evidence for the existence of a low-affinity intermediate (1998), Biochemistry, 37, 10094-10098.
[Feng 2002] Feng, Y.; Likos, J.J.; Zhu, L.; Woodward, H.; Munie, G.; McDonald, J.J.; Stevens, A.M.; Howard, C.P.; De Crescenzo, G.A.; Welsch, D.; Shieh, H.S.; Stallings, W.C. Solution structure and backbone dynamics of the catalytic domain of matrix metalloproteinase-2 complexed with a hydroxamic acid inhibitor (2002), Biochim. Biophys. Acta, 1598, 10-23.
[Gehrmann 2002] Gehrmann, M.; Briknarova, K.; Banyai, L.; Patthy, L.; Llinas, M. The col-1 module of human matrix metalloproteinase-2 (MMP-2): structural/functional relatedness between gelatin-binding fibronectin type II modules and lysine-binding kringle domains (2002), Biol. Chem., 383, 137-148.
[Tordai 1999] Tordai, H.; Patthy, L. The gelatin-binding site of the second type-II domain of gelatinase A/MMP-2 (1999), Eur. J. Biochem., 259, 513-518.
[Lee 2002] Lee, S.J.; Jang, J.W.; Kim, Y.M.; Lee, H.I.; Jeon, J.Y.; Kwon, Y.G.; Lee, S.T. Endostatin binds to the catalytic domain of matrix metalloproteinase-2 (2002), FEBS Lett., 519, 147-152.
[Bigg 1997] Bigg, H.F.; Shi, Y.E.; Liu, Y.E.; Steffensen, B.; Overall, C.M. Specific, high affinity binding of tissue inhibitor of metalloproteinases-4 (TIMP-4) to the COOH-terminal hemopexin-like domain of human gelatinase A. TIMP-4 binds progelatinase A and the COOH-terminal domain in a similar manner to TIMP-2 (1997), J. Biol. Chem., 272, 15496-15500.
[Olson 1997] Olson, M.W.; Gervasi, D.C.; Mobashery, S.; Fridman, R. Kinetic analysis of the binding of human matrix metalloproteinase-2 and -9 to tissue inhibitor of metalloproteinase (TIMP)-1 and TIMP-2 (1997), J. Biol. Chem., 272, 29975-29983.
[Wallon 1997] Wallon, U.M.; Overall, C.M. The hemopexin-like domain (C domain) of human gelatinase A (matrix metalloproteinase-2) requires Ca2+ for fibronectin and heparin binding. Binding properties of recombinant gelatinase A C domain to extracellular matrix and basement membrane components (1997), J. Biol. Chem., 272, 7473-7481.
[Kleifeld 2001] Kleifeld, O.; Kotra, L.P.; Gervasi, D.C.; Brown, S.; Bernardo, M.M.; Fridman, R.; Mobashery, S.; Sagi, I. X-ray absorption studies of human matrix metalloproteinase-2 (MMP-2) bound to a highly selective mechanism-based inhibitor. comparison with the latent and active forms of the enzyme (2001), J. Biol. Chem., 276, 17125-17131.
[Chen 2003] Chen, E.I.; Li, W.; Godzik, A.; Howard, E.W.; Smith, J.W. A residue in the S2 subsite controls substrate selectivity of matrix metalloproteinase-2 and matrix metalloproteinase-9 (2003), J. Biol. Chem., 278, 17158-17163.
[Rosenblum 2003] Rosenblum, G.; Meroueh, S.O.; Kleifeld, O.; Brown, S.; Singson, S.P.; Fridman, R.; Mobashery, S.; Sagi, I. Structural basis for potent slow binding inhibition of human matrix metalloproteinase-2 (MMP-2) (2003), J. Biol. Chem., 278, 27009-27015.
[Cheng 2003] Cheng, D.; Shen, Q.; Nan, F.; Qian, Z.; Ye, Q.Z. Purification and characterization of catalytic domains of gelatinase A with or without fibronectin insert for high-throughput inhibitor screening (2003), Protein Expr. Purif., 27, 63-74.
[Briknarova 1999] Briknarova, K.; Grishaev, A.; Banyai, L.; Tordai, H.; Patthy, L.; Llinas, M. The second type II module from human matrix metalloproteinase 2: structure, function and dynamics (1999), Structure, 7, 1235-1245.
[Xu 2005] Xu, X.; Chen, Z.; Wang, Y.; Yamada, Y.; Steffensen, B. Functional basis for the overlap in ligand interactions and substrate specificities of matrix metalloproteinases-9 and -2 (2005), Biochem. J., 392, 127-134.
[Tam 2004] Tam, E.M.; Moore, T.R.; Butler, G.S.; Overall, C.M. Characterization of the distinct collagen binding, helicase and cleavage mechanisms of matrix metalloproteinase 2 and 14 (gelatinase A and MT1-MMP): the differential roles of the MMP hemopexin c domains and the MMP-2 fibronectin type II modules in collage (2004), J. Biol. Chem., 279, 43336-43344.
[Xu 2004] Xu, X.; Wang, Y.; Lauer-Fields, J.L.; Fields, G.B.; Steffensen, B. Contributions of the MMP-2 collagen binding domain to gelatin cleavage. Substrate binding via the collagen binding domain is required for hydrolysis of gelatin but not short peptides (2004), Matrix Biol., 23, 171-181.
[Das 2004] Das, S.; Mandal, M.; Mandal, A.; Chakraborti, T.; Chakraborti, S. Identification, purification and characterization of matrix metalloproteinase-2 in bovine pulmonary artery smooth muscle plasma membrane (2004), Mol. Cell. Biochem., 258, 73-89.
[Mountain 2007] Mountain, D.J.; Singh, M.; Menon, B.; Singh, K. Interleukin-1beta increases expression and activity of matrix metalloproteinase-2 in cardiac microvascular endothelial cells: role of PKCalpha/beta1 and MAPKs (2007), Am. J. Physiol. Cell Physiol., 292, C867-C875.
[Monaco 2007] Monaco, S.; Gioia, M.; Rodriguez, J.; Fasciglione, G.F.; Di Pierro, D.; Lupidi, G.; Krippahl, L.; Marini, S.; Coletta, M. Modulation of the proteolytic activity of matrix metalloproteinase-2 (gelatinase A) on fibrinogen (2007), Biochem. J., 402, 503-513.
[Xu 2007] Xu, X.; Chen, Z.; Wang, Y.; Bonewald, L.; Steffensen, B. Inhibition of MMP-2 gelatinolysis by targeting exodomain-substrate interactions (2007), Biochem. J., 406, 147-155.
[Falcinelli 2007] Falcinelli, E.; Giannini, S.; Boschetti, E.; Gresele, P. Platelets release active matrix metalloproteinase-2 in vivo in humans at a site of vascular injury: lack of inhibition by aspirin (2007), Br. J. Haematol., 138, 221-230.
[Zhao 2007] Zhao, J.X.; Yang, L.P.; Wang, Y.F.; Qin, L.P.; Liu, D.Q.; Bai, C.X.; Nan, X.; Shi, S.S.; Pei, X.J. Gelatinolytic activity of matrix metalloproteinase-2 and matrix metalloproteinase-9 in rat brain after implantation of 9L rat glioma cells (2007), Eur. J. Neurol., 14, 510-516.
[Hwang 2006] Hwang, E.S.; Lee, H.J. Allyl isothiocyanate and its N-acetylcysteine conjugate suppress metastasis via inhibition of invasion, migration, and matrix metalloproteinase-2/-9 activities in SK-Hep 1 human hepatoma cells (2006), Exp. Biol. Med. (Maywood), 231, 421-430.
[Sariahmetoglu 2007] Sariahmetoglu, M.; Crawford, B.D.; Leon, H.; Sawicka, J.; Li, L.; Ballermann, B.J.; Holmes, C.; Berthiaume, L.G.; Holt, A.; Sawicki, G.; Schulz, R. Regulation of matrix metalloproteinase-2 (MMP-2) activity by phosphorylation (2007), FASEB J., 21, 2486-2495.
[Bogusiewicz 2007] Bogusiewicz, M.; Stryjecka-Zimmer, M.; Postawski, K.; Jakimiuk, A.J.; Rechberger, T. Activity of matrix metalloproteinase-2 and -9 and contents of their tissue inhibitors in uterine leiomyoma and corresponding myometrium (2007), Gynecol. Endocrinol., 23, 541-546.
[Strek 2007] Strek, M.; Gorlach, S.; Podsedek, A.; Sosnowska, D.; Koziolkiewicz, M.; Hrabec, Z.; Hrabec, E. Procyanidin oligomers from Japanese quince (Chaenomeles japonica) fruit inhibit activity of MMP-2 and MMP-9 metalloproteinases (2007), J. Agric. Food Chem., 55, 6447-6452.
[Higashi 2008] Higashi, S.; Miyazaki, K. Identification of amino acid residues of the matrix metalloproteinase-2 essential for its selective inhibition by beta-amyloid precursor protein-derived inhibitor (2008), J. Biol. Chem., 283, 10068-10078.
[Jin 2007] Jin, E.J.; Park, K.S.; Bang, O.S.; Kang, S.S. Akt signaling regulates actin organization via modulation of MMP-2 activity during chondrogenesis of chick wing limb bud mesenchymal cells (2007), J. Cell. Biochem., 102, 252-261.
[Mazzoni 2007] Mazzoni, A.; Mannello, F.; Tay, F.R.; Tonti, G.A.; Papa, S.; Mazzotti, G.; Di Lenarda, R.; Pashley, D.H.; Breschi, L. Zymographic analysis and characterization of MMP-2 and -9 forms in human sound dentin (2007), J. Dent. Res., 86, 436-440.
[Rutges 2008] Rutges, J.; Kummer, J.; Oner, F.; Verbout, A.; Castelein, R.; Roestenburg, H.; Dhert, W.; Creemers, L. Increased MMP-2 activity during intervertebral disc degeneration is correlated to MMP-14 levels (2008), J. Pathol., 214, 523-530.
[Robinet 2008] Robinet, A.; Emonard, H.; Banyai, L.; Laronze, J.Y.; Patthy, L.; Hornebeck, W.; Bellon, G. Collagen-binding domains of gelatinase A and thrombospondin-derived peptides impede endocytic clearance of active gelatinase A and promote HT1080 fibrosarcoma cell invasion (2008), Life Sci., 82, 376-382.
[Wu 2007] Wu, M.; Massaeli, H.; Durston, M.; Mesaeli, N. Differential expression and activity of matrix metalloproteinase-2 and -9 in the calreticulin deficient cells (2007), Matrix Biol., 26, 463-472.
[Tao 2009] Tao, P.; Fisher, J.F.; Shi, Q.; Vreven, T.; Mobashery, S.; Schlegel, H.B. Matrix metalloproteinase 2 inhibition: combined quantum mechanics and molecular mechanics studies of the inhibition mechanism of (4-phenoxyphenylsulfonyl)methylthiirane and its oxirane analogue (2009), Biochemistry, 48, 9839-9847.
[Lisboa 2009] Lisboa, R.A.; Lisboa, F.A.; de Castro Santos, G.; Andrade, M.V.; Cunha-Melo, J.R. Matrix metalloproteinase 2 activity decreases in human periodontal ligament fibroblast cultures submitted to simulated orthodontic force (2009), In Vitro Cell. Dev. Biol. Anim., 45, 614-621.
[Sato 2009] Sato, Y.; Kishi, J.; Suzuki, K.; Nakamura, H.; Hayakawa, T. Sonic extracts from a bacterium related to periapical disease activate gelatinase A and inactivate tissue inhibitor of metalloproteinases TIMP-1 and TIMP-2 (2009), Int. Endod. J., 42, 1104-1111.
[Momi 2009] Momi, S.; Falcinelli, E.; Giannini, S.; Ruggeri, L.; Cecchetti, L.; Corazzi, T.; Libert, C.; Gresele, P. Loss of matrix metalloproteinase 2 in platelets reduces arterial thrombosis in vivo (2009), J. Exp. Med., 206, 2365-2379.
[Marquez-Aguirre 2009] Marquez-Aguirre, A.; Sandoval-Rodriguez, A.; Gonzalez-Cuevas, J.; Bueno-Topete, M.; Navarro-Partida, J.; Arellano-Olivera, I.; Lucano-Landeros, S.; Armendariz-Borunda, J. Adenoviral delivery of dominant-negative transforming growth factor beta type II receptor up-regulates transcriptional repressor SKI-like oncogene, decreases matrix metalloproteinase 2 in hepatic stellate cell and prevents liver fibrosis in rats (2009), J. Gene Med., 11, 207-219.
[Akers 2012] Akers, W.J.; Xu, B.; Lee, H.; Sudlow, G.; Fields, G.B.; Achilefu, S.; Edwards, W.B. Detection of MMP-2 and MMP-9 activity in vivo with a triple-helical peptide optical probe (2012), Bioconjug. Chem., 23, 656-663.
[Santos 2011] Santos, F.C.; Rochel-Maia, S.S.; Fochi, R.A.; Justulin, L.A.; Santos, S.A.; Vilamaior, P.S.; Felisbino, S.L.; Goes, R.M.; Taboga, S.R. MMP-2 and MMP-9 localization and activity in the female prostate during estrous cycle (2011), Gen. Comp. Endocrinol., 173, 419-427.
[Koo 2010] Koo, B.H.; Han, J.H.; Yeom, Y.I.; Kim, D.S. Thrombin-dependent MMP-2 activity is regulated by heparan sulfate (2010), J. Biol. Chem., 285, 41270-41279.
[Kawagoe 2013] Kawagoe, M.; Tsuruga, E.; Oka, K.; Sawa, Y.; Ishikawa, H. Matrix metalloproteinase-2 degrades fibrillin-1 and fibrillin-2 of oxytalan fibers in the human eye and periodontal ligaments in vitro (2013), Acta Histochem. Cytochem., 46, 153-159.
[Musumeci 2015] Musumeci, G.; Magro, G.; Cardile, V.; Coco, M.; Marzagalli, R.; Castrogiovanni, P.; Imbesi, R.; Graziano, A.; Barone, F.; Di Rosa, M.; Castorina, S.; Castorina, A. Characterization of matrix metalloproteinase-2 and -9, ADAM-10 and N-cadherin expression in human glioblastoma multiforme (2015), Cell Tissue Res., 362, 45-60.
[Koo 2012] Koo, B.; Kim, Y.; Han, J.; Kim, D. Dimerization of matrix metalloproteinase-2 (MMP-2): functional implication in MMP-2 activation (2012), J. Biol. Chem., 287, 22643-22653.
[Higashi 2013] Higashi, S.; Hirose, T.; Takeuchi, T.; Miyazaki, K. Molecular design of a highly selective and strong protein inhibitor against matrix metalloproteinase-2 (MMP-2) (2013), J. Biol. Chem., 288, 9066-9076.
[Goncalves 2012] Goncalves, A.; Meschiari, C.; Stetler-Stevenson, W.; Nonato, M.; Alves, C.; Espreafico, E.; Gerlach, R. Expression of soluble and functional full-length human matrix metalloproteinase-2 in Escherichia coli (2012), J. Biotechnol., 157, 20-24.
[Wang 2014] Wang, C.; Zhan, C.; Cai, Q.; Du, C.; Liu, G.; Su, W.; Cao, M. Expression and characterization of common carp (Cyprinus carpio) matrix metalloproteinase-2 and its activity against type I collagen (2014), J. Biotechnol., 177, 45-52.
[Ren 2019] Ren, X.; Lamb, G.D.; Murphy, R.M. Distribution and activation of matrix metalloproteinase-2 in skeletal muscle fibers (2019), Am. J. Physiol. Cell Physiol., 317, C613-C625 .
[Nejima 2017] Nejima, D.; Zarkouna, Y.; Pujol, P.; Gammoudi, A.; Boussen, H.; Manai, M. Clinicopathologic and prognostic significance of gelatinase A in Tunisian colorectal cancer a case-control study (2017), Appl. Immunohistochem. Mol. Morphol., 25, 64-70 .
[Lesniak-Walentyn 2016] Lesniak-Walentyn, A.; Hrabia, A. Expression and localization of matrix metalloproteinases (MMP-2, -7, -9) and their tissue inhibitors (TIMP-2, -3) in the chicken oviduct during maturation (2016), Cell Tissue Res., 364, 185-197 .
[Lian 2019] Lian, Y.Y.; He, H.H.; Zhang, C.Z.; Li, X.C.; Chen, Y.H. Functional characterization of a matrix metalloproteinase 2 gene in Litopenaeus vannamei (2019), Fish Shellfish Immunol., 84, 404-413 .
[Nishihama 2018] Nishihama, K.; Yasuma, T.; Yano, Y.; D Alessandro-Gabazza, C.N.; Toda, M.; Hinneh, J.A.; Baffour Tonto, P.; Takeshita, A.; Totoki, T.; Mifuji-Moroka, R.; Kobayashi, T.; Iwasa, M.; Takei, Y.; Morser, J.; Cann, I.; Gabazza, E.C. Anti-apoptotic activity of human matrix metalloproteinase-2 attenuates diabetes mellitus (2018), Metab. Clin. Exp., 82, 88-99 .
[Baez 2019] Baez, I.B.; Sampieri, C.L.; Solano, F.C.; Martinez Cazares, M.T.; Montero, H.; Cuevas, R.Z. Activity of matrix metalloproteinase 2 and 9 isoforms in sputum samples from individuals infected with M. tuberculosis (2019), Microb. Pathog., 135, 103607 .
[Abu Bakar 2019] Abu Bakar, A.R.; Ripen, A.M.; Merican, A.F.; Mohamad, S.B. Enzymatic inhibitory activity of Ficus deltoidea leaf extract on matrix metalloproteinase-2, 8 and 9 (2019), Nat. Prod. Res., 33, 1765-1768 .
[Kopaliani 2016] Kopaliani, I.; Martin, M.; Zatschler, B.; Mueller, B.; Deussen, A. Whey peptide isoleucine-tryptophan inhibits expression and activity of matrix metalloproteinase-2 in rat aorta (2016), Peptides, 82, 52-59 .
[Jana 2016] Jana, S.; Chatterjee, K.; Ray, A.K.; DasMahapatra, P.; Swarnakar, S. Regulation of matrix metalloproteinase-2 activity by COX-2-PGE2-pAKT axis promotes angiogenesis in endometriosis (2016), PLoS ONE, 11, e0163540 .
[Yan 2018] Yan, L.; Jin, T.; Chen, Y.; Zhan, C.; Zhang, L.; Weng, L.; Liu, G.; Cao, M. Characterization of a recombinant matrix metalloproteinase-2 from sea cucumber (Stichopus japonicas) and its application to prepare bioactive collagen hydrolysate (2018), Process Biochem., 72, 63-70 .
[Nicolai 2017] Nicolai, E.; Sinibaldi, F.; Sannino, G.; Lagana, G.; Basoli, F.; Licoccia, S.; Cozza, P.; Santucci, R.; Piro, M.C. Omega-3 and omega-6 fatty acids act as inhibitors of the matrix metalloproteinase-2 and matrix metalloproteinase-9 activity (2017), Protein J., 36, 278-285 .